A KEGG ortholog group

The ortholog described above: kojibiose hydrolase
KEGG ortholog K25766
EC: 3.2.1.216
